RIMBP3
Type: protein
Organism: Homo sapiens
Identifier: Q9UFD9
Protein name: RIMS-binding protein 3A

Targets:
- RIMBP3 down-regulates the activity of RIMS1 by binding. PMID 11988172
- RIMBP3 down-regulates the activity of RIMS2 by binding. PMID 11988172
- RIMBP3 down-regulates the activity of RIMS3 by binding. PMID 11988172